Ortholog: zinc transport system substrate-binding protein
KEGG ortholog K09815
Symbol: znuA

## Pathways
ABC transporters (map02010)

## Functional classification
KEGG Orthology (KO) > Brite Hierarchies > Protein families: signaling and cellular processes > Transporters
Transporters > ABC transporters, prokaryotic type > Metallic cation, iron-siderophore and vitamin B12 transporters > Zinc transporter

## Genes in model organisms
Escherichia coli K-12 MG1655: znuA
Bacillus subtilis subsp. subtilis 168: adcA, yrpE
Pseudomonas aeruginosa PAO1: PA2407, PA5498
Synechocystis sp. PCC 6803: zntC

## Cross-references
COG: COG4531
TC: 3.A.1.15.3 3.A.1.15.5 3.A.1.15.11 3.A.1.15.13 3.A.1.15.18

## References
Patzer SI and Hantke K. The ZnuABC high-affinity zinc uptake system and its regulator Zur in Escherichia coli. Mol Microbiol 28:1199-210 (1998) PMID:9680209
Gaballa A and Helmann JD. Identification of a zinc-specific metalloregulatory protein, Zur, controlling zinc transport operons in Bacillus subtilis. J Bacteriol 180:5815-21 (1998) PMID:9811636
Dintilhac A et al. Competence and virulence of Streptococcus pneumoniae: Adc and PsaA mutants exhibit a requirement for Zn and Mn resulting from inactivation of putative ABC metal permeases. Mol Microbiol 25:727-39 (1997) PMID:9379902
